Enzyme: ZDHHC5
Organism: Homo sapiens
Modification: palmitoylation
Protein name: Palmitoyltransferase ZDHHC5

Substrates and sites (the sources may list a subunit or partner of the modifying enzyme):
FLOT2: Cys20 [dbPTM; PMID 22081607]